iAM_Pc455: Amino acid metabolism: Cysteine and Methionine metabolism
Organism: Plasmodium cynomolgi strain B
1 reaction and 2 genes.
The model file names no subsystems; reactions are grouped by the subsystem or pathway that their identifiers have in BiGG, VMH, KEGG or MetaCyc, so a group may be only a fragment of its pathway.

- S-Adenosyl-L-methionine + DNA ⇌ S-Adenosyl-L-homocysteine + DNA 5-methylcytosine + H+ in the cytosol. DNA (cytosine-5-)-methyltransferase (EC 2.1.1.37), encoded by PCYB_022220 or PCYB_141260. KEGG R00380; MetaNetX MNXR97627.

Genes: PCYB_022220, PCYB_141260